SEED subsystem: DNA topoisomerases, Type II, ATP-dependent

Functional roles, each with the reactions it catalyses.

DNA gyrase subunit A (EC 5.99.1.3)
  (nothing) <=> DNA replication (rxn13783)
DNA gyrase subunit B (EC 5.99.1.3)
  (nothing) <=> DNA replication (rxn13783)
Topoisomerase IV subunit A (EC 5.99.1.-)
  (nothing) <=> DNA replication (rxn13783)
Topoisomerase IV subunit B (EC 5.99.1.-)
  (nothing) <=> DNA replication (rxn13783)

Class: DNA Metabolism > DNA replication